# STX1A
Organism: Homo sapiens
Identifier: Q16623
Protein name: Syntaxin-1A

Regulation collected from pathway and interaction resources:
- STXBP1 (Syntaxin-binding protein 1) activates STX1A [BioGRID, HINT, HPRD, SIGNOR, Wang; PMID 12519779, 12093152, 15563604, 10194441, 10449403, 10746715, 17363971, 8108429, 9045631, 9395480]
- CSNK2A1 (Casein kinase II subunit alpha) activates STX1A [HPRD, HPRD-phos, PhosphoPoint, PhosphoSite, SIGNOR, Sparser, iPTMnet, phosphoELM; PMID 10844023, 18510355, 9930733, 15822905, 19748891, 25774383, 34948351, 11846792, 32852799]
- CPLX1 (Complexin-1) activates STX1A [HINT, HPRD, Lit-BM-17, Wang; PMID 11832227, 12200427, 7553862, 10449403]
- CSNK2A2 (Casein kinase II subunit alpha') acts on STX1A [HPRD, HPRD-phos, PhosphoPoint, PhosphoSite, SIGNOR, iPTMnet, phosphoELM; PMID 10844023, 18510355, 9930733, 15822905]
- SYT1 (Synaptotagmin-1) activates STX1A [BioGRID, HINT, HPRD, Wang; PMID 9010211, 10397765, 11438523]
- TXLNA (Alpha-taxilin) acts on STX1A [Cellinker, HINT, HPRD, HuRI, ICELLNET, IntAct, Lit-BM-17; PMID 12558796, 24722188, 32296183]
- CADPS (Calcium-dependent secretion activator 1) activates STX1A [SIGNOR; PMID 24363652]
- CADPS2 (Calcium-dependent secretion activator 2) activates STX1A [SIGNOR; PMID 24363652]
- CDK5 (Cyclin-dependent kinase 5) acts on STX1A [HPRD, PhosphoPoint; PMID 9478941]
- DAPK1 (Death-associated protein kinase 1) inhibits STX1A [HPRD, HPRD-phos, PhosphoPoint, PhosphoSite, SIGNOR, SPIKE, dbPTM, iPTMnet, phosphoELM; PMID 12730201]
- DAPK2 (Death-associated protein kinase 2) acts on STX1A [HPRD, PhosphoPoint, PhosphoSite, phosphoELM; PMID 12730201]
- DAPK3 (Death-associated protein kinase 3) acts on STX1A [HPRD, PhosphoPoint, PhosphoSite, phosphoELM; PMID 12730201]
- LGI3 (Leucine-rich repeat LGI family member 3) acts on STX1A [connectomeDB2020; PMID 18760330]
- RIMS1 (Regulating synaptic membrane exocytosis protein 1) activates STX1A [HPRD, Wang; PMID 11438522]
- SEPTIN5 (Septin-5) acts on STX1A [HPRD, SPIKE; PMID 10321247]
- SYBU (Syntabulin) activates STX1A [SIGNOR; PMID 15459722]
- UNC13B (Protein unc-13 homolog B) activates STX1A [HPRD, Wang; PMID 8999968]
- Signalling regulators without a cited paper, each inhibits STX1A: HTT [KEGG]
- Signalling regulators without a cited paper, each activates STX1A: RAB3A, RAB3GAP2, SLC17A7, SLC18A2, SLC18A3 [Wang]
- Signalling regulators without a cited paper, each acts on STX1A: STK17A, STK17B [HPRD, phosphoELM]
- hsa-miR-34a targets the mRNA of STX1A [miRTarBase; PMID 22160687]
- Phosphorylation at Ser14 by CSNK2A1 [HPRD, KEA, PhosphoSite, SIGNOR, Sparser, phosphoELM; PMID 10844023, 18510355, 9930733, 15822905, 11846792, 32852799]; CSNK2A2 [HPRD, KEA, PhosphoSite, SIGNOR, phosphoELM; PMID 10844023, 18510355, 9930733, 15822905]
- Phosphorylation at Ser188 by DAPK1 [HPRD, KEA, SIGNOR, dbPTM, phosphoELM; PMID 12730201]; DAPK2 [HPRD, KEA, phosphoELM; PMID 12730201]; DAPK3 [HPRD, KEA, phosphoELM; PMID 12730201]; STK17A [HPRD, phosphoELM]; STK17B [HPRD, phosphoELM]
- Binding partners, no direction known: CCSER2 [HPRD, SPIKE; PMID 16169070, 17145710]; HMOX1 [HuRI, IntAct; PMID 32296183]; MAL [HuRI, IntAct; PMID 32296183]; NAPB [HuRI, IntAct; PMID 24722188, 32296183]; NKG7 [HuRI, IntAct; PMID 32296183]; SEC22B [HINT, HuRI; PMID 24705552]; SLC6A1 [BioGRID, HINT, HPRD; PMID 11960023, 9698305, 11017172]; SLC6A3 [BioGRID, HINT, HPRD, KEGG; PMID 25774383, 15202772, 18617632]; SLC6A4 [BioGRID, HPRD; PMID 12175857]; SNAP23 [HINT, HPRD, Lit-BM-17; PMID 12209004, 12651853, 26359495, 8663154, 9168999, 9852078, 12828989, 24722188]; SNAP29 [HINT, HPRD, Lit-BM-17; PMID 11707603, 26359495, 9852078, 24722188]; STX1A [HINT, HPRD, HuRI, IntAct, Lit-BM-17; PMID 10100611, 10194441, 10449403, 10746715, 8108429, 9045631, 24722188, 32296183]; STX8 [HPRD, HuRI; PMID 11101518]; STXBP5 [BioGRID, HINT, HPRD; PMID 9620695, 12832401]; TNF [HuRI, IntAct; PMID 32296183]; TRDMT1 [HPRD, SPIKE; PMID 16169070]; TXLNB [BioGRID, HINT, HPRD, Lit-BM-17; PMID 15184072, 24722188]; VAMP1 [HINT, HPRD, HuRI, Lit-BM-17; PMID 12093152, 9144278]; VAMP2 [HINT, HPRD, HuRI, IntAct, Lit-BM-17, Wang; PMID 10100611, 11832227, 12093152, 20798282, 9030619, 32296183, 10449403, 7553862]; VIM [HPRD, SPIKE; PMID 16169070]; VPS18 [HINT, HPRD; PMID 14623309, 17027648]

Intercellular roles and location: cell surface, ecm, intracellular, plasma membrane, receptor, secreted, transmembrane, transmembrane predicted
SIGNOR pathways: Neurotransmitters release